EC 1.1.3.27: hydroxyphytanate oxidase

Reaction catalysed:
- (2S)-2-hydroxyphytanate + O2 = 2-oxophytanate + H2O2
Class: Oxidoreductases (EC 1.-.-.-) > Acting on the CH-OH group of donors (EC 1.1.-.-) > With oxygen as acceptor (EC 1.1.3.-)
Rhea reactions: (2S)-2-hydroxyphytanate + O2 = 2-oxophytanate + H2O2 (RHEA:21680)
